Protein: FLNB (filamin B)
Organism: Homo sapiens
Source: PhosphoSitePlus regulatory sites
Protein type: Actin-binding; Motility/polarity/chemotaxis
UniProt: O75369

Modified sites with a known effect (2):
- K681 ubiquitylation: DAGKAPLkIFAQDGE | domain Filamin | function: protein degradation | PMID 26676607
- K1147 ubiquitylation: GPGLEHGkVGEAGLL | domain Filamin | function: molecular association, regulation; intracellular localization | protein binding: HDAC7 (induced) | note: PMA treatment enhances ubiquitination of FLNB and led to an increase in HDAC7 cytoplasmic accumulation. | PMID 23401860
